Relations of Homo sapiens RPS6P25 in Comparative Toxicogenomics Database, through Pathway Commons

RPS6P25 is affected by O-methyleugenol [PMID 32234424]; benzo[a]pyrene [PMID 32234424]; cyclosporin A [PMID 22147139]; sodium arsenite [PMID 34032870].